mmu-miR-3473b
Mus musculus, miRTarBase

Content: experimentally tested microRNA to target interactions; genes are those of the organism named

Weak evidence from HITS-CLIP, PMID 19536157 (1):
Adamts14

Weak evidence from HITS-CLIP, PMID 21258322 (12):
Aoc3, Xpo7, Kif15, Matcap1, Adarb1, Csf2rb, T2, Trak1, Armc2, Zfp941, Pkd2, Padi2

Weak evidence from HITS-CLIP, PMID 23142080 (3):
Rasa2, Ncbp3, Ago1

Weak evidence from HITS-CLIP, PMID 25083871 (2):
Cpox, Nav2
